# References for The DUF3302 or Pfam11742 (YibI) Family (TC 9.B.32)

Daley, D.O., M. Rapp, E. Granseth, K. Melén, D. Drew, and G. von Heijne. (2005). Global topology analysis of the Escherichia coli inner membrane proteome. Science 308: 1321-1323.
Zhu, N., S. Sun, F. Leng, W. Fan, J. Chen, J. Ma, H. He, G. Yang, and Y. Wang. (2022). Identification of Key Genes during Ca-Induced Genetic Transformation in by Combining Multi-Omics and Gene Knockout Techniques. Appl. Environ. Microbiol. 88: e0058722.